Possible Homo sapiens genes, matched automatically to the figure's text: FRS2, GRB2, PTEN, BMP2, BMPR2, SMAD1, SMAD2, SMAD3, SMAD5, RUNX2, STAT3, CTNNB1, GSK3B, PTH, MGP

Caption: PTPs modify multiple signaling pathways that differentially regulate the viability, proliferation, differentiation, and function of osteoblastic cells. Established signaling pathways in OBs are connected by lines with arrows indicating “promotion” and “┴” indicating inhibition. PTPs involved in each signaling pathway are marked in red
Paper: Protein tyrosine phosphatases in skeletal development and diseases. Huiliang Yang, et al. Bone Res. 2022;10:10. PMC8799702, F5
Pathway figure: Protein tyrosine phosphatases in skeletal development and diseases
